pimagedine
Homo sapiens, Comparative Toxicogenomics Database, MeSH C004479

Pimagedine results in decreased expression of protein:
- BAX, CAT, CD34, NOS2, SOD1, SOD2 (PMID 19266598)
- CAV1 (PMID 19706615)

Pimagedine results in decreased activity of protein:
- AOC1 (PMID 8144586)

Pimagedine results in decreased expression of mRNA:
- MKI67 (PMID 19266598)

Interactions in context:
- pimagedine inhibits the reaction [[Fructose co-treated with Glucose] results in increased glycation of ALB protein] (PMID 36933777)
- pimagedine inhibits the reaction [[Peroxynitrous Acid co-treated with Glucose] results in increased glycation of ALB protein] (PMID 12196478)
- pimagedine inhibits the reaction [Pyruvaldehyde results in increased glycation of ALB protein] (PMID 38372178)
- pimagedine inhibits the reaction [AOC1 protein results in increased degradation of Putrescine] (PMID 8144586)
- pimagedine inhibits the reaction [[Lipopolysaccharides co-treated with IFNG protein] results in increased expression of APP mRNA] (PMID 28242320)
- pimagedine inhibits the reaction [[Lipopolysaccharides co-treated with IFNG protein] results in increased expression of APP protein] (PMID 28242320)
- pimagedine inhibits the reaction [[Lipopolysaccharides co-treated with IFNG protein] results in increased expression of BACE1 mRNA] (PMID 28242320)
- pimagedine inhibits the reaction [Nitric Oxide results in increased nitrosation of and results in decreased degradation of BCL2 protein] (PMID 16980304)
- pimagedine results in decreased nitrosation of and results in increased ubiquitination of and results in increased degradation of BCL2 protein (PMID 16980304)
- [pimagedine results in decreased nitrosation of and results in increased ubiquitination of and results in increased degradation of BCL2 protein] which results in increased susceptibility to Chromates (PMID 16980304)
- pimagedine inhibits the reaction [Pyruvaldehyde results in increased cleavage of CASP3 protein] (PMID 33930484)
- pimagedine inhibits the reaction [Pyruvaldehyde results in increased cleavage of CASP7 protein] (PMID 33930484)
- pimagedine inhibits the reaction [Pyruvaldehyde results in increased cleavage of CASP9 protein] (PMID 33930484)
- pimagedine promotes the reaction [chromium hexavalent ion results in increased activity of CASP9 protein] (PMID 19556603)
- pimagedine promotes the reaction [sodium bichromate results in increased activity of CASP9 protein] (PMID 19556603)
- pimagedine inhibits the reaction [Ozone results in decreased expression of CFTR mRNA] (PMID 19061877)
- pimagedine inhibits the reaction [Ozone results in decreased expression of CFTR protein] (PMID 19061877)
- pimagedine inhibits the reaction [Phenytoin results in increased expression of CYP2B6 mRNA] (PMID 18206661)
- pimagedine inhibits the reaction [FCER2 protein results in increased expression of IL1B protein] (PMID 11500085)
- pimagedine inhibits the reaction [Pyruvaldehyde results in decreased expression of GLO1 protein] (PMID 33930484)
- pimagedine inhibits the reaction [Pyruvaldehyde results in decreased expression of HMOX1 mRNA] (PMID 33930484)
- pimagedine inhibits the reaction [Pyruvaldehyde results in decreased expression of HMOX1 protein] (PMID 33930484)
- pimagedine inhibits the reaction [[Lipopolysaccharides co-treated with IFNG protein] results in increased expression of PSEN1 mRNA] (PMID 28242320)
- pimagedine inhibits the reaction [[Lipopolysaccharides co-treated with IFNG protein] results in increased expression of PSEN2 mRNA] (PMID 28242320)
- pimagedine inhibits the reaction [[Lipopolysaccharides co-treated with IFNG protein] results in increased secretion of Nitric Oxide] (PMID 28242320)
- pimagedine inhibits the reaction [Asbestos, Crocidolite promotes the reaction [IL1B protein results in increased abundance of Nitric Oxide]] (PMID 9698594)
- pimagedine inhibits the reaction [Asbestos, Serpentine promotes the reaction [IL1B protein results in increased abundance of Nitric Oxide]] (PMID 9698594)
- pimagedine inhibits the reaction [LPA protein modified form results in decreased expression of PLAT protein] (PMID 10856522)
- pimagedine inhibits the reaction [LPA protein modified form results in increased expression of SERPINE1 protein] (PMID 10856522)
- pimagedine inhibits the reaction [Pyruvaldehyde affects the localization of NFE2L2 protein] (PMID 33930484)
- pimagedine inhibits the reaction [Pyruvaldehyde results in increased cleavage of PARP1 protein] (PMID 33930484)
- pimagedine inhibits the reaction [Pyruvaldehyde results in decreased expression of SOD1 mRNA] (PMID 33930484)
- pimagedine inhibits the reaction [Ozone results in increased phosphorylation of STAT1 protein] (PMID 19061877)
- pimagedine inhibits the reaction [UGT2B7 results in increased susceptibility to Clofibric Acid] (PMID 17880178)

Effects on cell and tissue processes:
- pimagedine inhibits the reaction [Smoke analog affects actin cytoskeleton organization], in Endothelial Cells, Cell Line (PMID 25758670)
- pimagedine results in increased anoikis, in Lung, Cell Line, Tumor (PMID 19706615)
- pimagedine inhibits the reaction [Pyruvaldehyde results in increased apoptotic process], in Human Umbilical Vein Endothelial Cells (PMID 33930484)
- pimagedine inhibits the reaction [Spermine results in increased apoptotic process], in Blood, Leukocytes, Mononuclear, Cells, Cultured (PMID 16151648)
- pimagedine inhibits the reaction [Pyruvaldehyde results in decreased cellular metabolic process], in Human Umbilical Vein Endothelial Cells (PMID 33930484)
- 2,2'-(hydroxynitrosohydrazono)bis-ethanamine inhibits the reaction [pimagedine inhibits the reaction [[Asbestos, Crocidolite results in increased cellular response to DNA damage stimulus] which results in increased abundance of 8-Hydroxy-2'-Deoxyguanosine]], in A549 Cells (PMID 8579364)
- pimagedine inhibits the reaction [[Asbestos, Crocidolite results in increased cellular response to DNA damage stimulus] which results in increased abundance of 8-Hydroxy-2'-Deoxyguanosine], in A549 Cells (PMID 8579364)
- pimagedine inhibits the reaction [[Pyruvaldehyde affects glutathione metabolic process] which results in decreased abundance of Glutathione], in Human Umbilical Vein Endothelial Cells (PMID 33930484)
- pimagedine inhibits the reaction [[Asbestos, Crocidolite affects nitric oxide metabolic process] which results in increased abundance of Nitrites], in A549 Cells, Intracellular Space (PMID 8579364)
- pimagedine inhibits the reaction [Asbestos, Crocidolite promotes the reaction [[IL1B protein affects nitric oxide metabolic process] which results in increased abundance of Nitric Oxide]], in Pleura, Epithelium, Cells, Cultured (PMID 9698594)
- pimagedine inhibits the reaction [Asbestos, Serpentine promotes the reaction [[IL1B protein affects nitric oxide metabolic process] which results in increased abundance of Nitric Oxide]], in Pleura, Epithelium, Cells, Cultured (PMID 9698594)
- pimagedine inhibits the reaction [Asbestos, Crocidolite promotes the reaction [[IL1B protein affects reactive nitrogen species metabolic process] which results in increased abundance of Nitric Oxide]], in Pleura, Epithelium, Cells, Cultured (PMID 9698594)
- pimagedine inhibits the reaction [Asbestos, Serpentine promotes the reaction [[IL1B protein affects reactive nitrogen species metabolic process] which results in increased abundance of Nitric Oxide]], in Pleura, Epithelium, Cells, Cultured (PMID 9698594)
- pimagedine inhibits the reaction [[Pyruvaldehyde affects reactive oxygen species metabolic process] which results in increased abundance of Reactive Oxygen Species], in Human Umbilical Vein Endothelial Cells, Intracellular Space (PMID 33930484)
- pimagedine inhibits the reaction [Smoke analog affects regulation of calcium ion transport], in Endothelial Cells, Cell Line (PMID 25758670)
